Relations of Homo sapiens PAWR in PhosphoSitePlus, through Pathway Commons

PAWR has its phosphorylation controlled by CSNK2A1 [PMID 17287340, 18212344, 18669648, 19413330, 19664995, 21983960 and 9 more]; ROCK1 [PMID 25884760, 31834925].